Darunavir and cobicistat
KEGG drug D10832
Also called: Prezcobix (TN); Rezolsta (TN)

[Properties]
  Component: (Darunavir ethanolate | Darunavir), Cobicistat

[Efficacy]
  Antiviral

[Diseases]
  HIV-1 infection

[Targets]
  HIV protease

[Pathways of the targets]
  Viral genome structure (ko03230)
  Viral life cycle - HIV-1 (ko03250)

[Metabolism]
  Enzyme: CYP3A, CYP2D6

[Interactions]
  CYP inhibition: CYP3A, CYP2D6
  Transporter inhibition: ABCB1, ABCG2, SLCO1B1, SLCO1B3

[Class]
  Antiviral
  DG03107  Anti-HIV agent
  Metabolizing enzyme substrate
  DG01644  CYP2D6 substrate
  DG01633  CYP3A/CYP3A4 substrate
  Metabolizing enzyme inhibitor
  DG01645  CYP2D6 inhibitor
  DG02852  CYP3A/CYP3A4 inhibitor
  Transporter inhibitor
  DG01622  ABCB1 inhibitor
  DG02862  ABCG2 inhibitor
  DG02865  SLCO1B1 inhibitor
  DG02907  SLCO1B3 inhibitor

[Classification]
  Anatomical Therapeutic Chemical (ATC) classification > J ANTIINFECTIVES FOR SYSTEMIC USE > J05 ANTIVIRALS FOR SYSTEMIC USE > J05A DIRECT ACTING ANTIVIRALS > J05AR Antivirals for treatment of HIV infections, combinations > J05AR14 Darunavir and cobicistat
  USP drug classification > Antivirals > Anti-HIV Combinations > Cobicistat/ Darunavir
  Therapeutic category of drugs in Japan > 6  Agents against pathologic organisms and parasites > 62  Chemotherapeutics > 625  Antivirals > 6250  Antivirals
  Drug groups > Antiviral > DG03107  Anti-HIV agent
  Drug groups > Metabolizing enzyme substrate > DG01644  CYP2D6 substrate
  Drug groups > Metabolizing enzyme substrate > DG01633  CYP3A/CYP3A4 substrate
  Drug groups > Metabolizing enzyme inhibitor > DG01645  CYP2D6 inhibitor
  Drug groups > Metabolizing enzyme inhibitor > DG02852  CYP3A/CYP3A4 inhibitor
  Drug groups > Transporter inhibitor > DG01622  ABCB1 inhibitor
  Drug groups > Transporter inhibitor > DG02862  ABCG2 inhibitor
  Drug groups > Transporter inhibitor > DG02865  SLCO1B1 inhibitor
  Drug groups > Transporter inhibitor > DG02907  SLCO1B3 inhibitor
  Drug classes > Antiviral > DG03107  Anti-HIV agent
  Antimicrobials > Antivirals > Polyprotein cleavage inhibitor > HIV protease inhibitor
  New drug approvals in Europe [br08329.html] > European public assessment reports (EPAR) authorised medicine
  Drug metabolizing enzymes and transporters [br08309.html] > Drug metabolizing enzymes
  Drug metabolizing enzymes and transporters [br08309.html] > Drug transporters

[Comment]
  Darunavir is a substrate of CYP3A; it is also an inhibitor of CYP3A, CYP2D6 and P-gp.
  Cobicistat is metabolized by CYP3A and CYP2D6 and inhibits CYP3A, CYP2D6, P-glycoprotein, BCRP, OATP1B1 and OATP1B3.
  Therapeutic category: 6250
  ATC code: J05AR14
  Product: D10832<JP/US>

[Cross-references]
  PubChem: 319902632
  » Japanese version   » Back
